# Hexahydrocurcumin
KEGG compound C17826

Properties:
Formula: C21H26O6
Exact mass: 374.1729
Mol weight: 374.43

Classification:
Lipids > PK  Polyketides > PK15 Phenolic lipids > PK1502 Alkyl catechols and derivatives

Cross-references:
PubChem: 96024124
KNApSAcK: C00035640
NIKKAJI: J445.265H
